# 5-hydroxytryptamine receptor 1A

Organism: Homo sapiens
Source: CORUM
Cell line: HEK-293 cells
Purification: coimmunoprecipitation
Reference: PMID 11854302

The 5-hydroxytryptamine receptor 1A (5-HT1A) is known to activate a variety of effectors via G i/o proteins, and receptor stimulation leads to inhibition of adenylyl cyclase (AC). The 5-HT1A receptor is also involved in G-beta-gamma-mediated activation of a K+ current, inhibition of a Ca 2+ current, and stimulation of the phospholipase C, as well as an activation of the mitogen-activated protein kinase Erk2. One important mechanism regulating 5-HT1A receptor function is receptor desensitization and internalization. 5-HT1A receptor activation leads to effective internalization of 5-HT1A autoreceptors in the nucleus raphe dorsalis, but not of heteroreceptors resided in hippocampal neurons, indicating the difference in the regulation of pre- and postsynaptic 5-HT1A receptors activity (PMID: 24935787).

Subunits (1):
- HTR1A (5-hydroxytryptamine receptor 1A): 5-hydroxytryptamine receptor 1A; 2 copies

Synonyms: HTR1A homodimer
Functions: G protein-coupled receptor signaling pathway; adenylate cyclase-inhibiting serotonin receptor signaling pathway; phospholipase C-activating G protein-coupled receptor signaling pathway; serotonin receptor signaling pathway; neurotransmitter receptor activity; negative regulation of calcium ion transport; regulation of ERK1 and ERK2 cascade; potassium channel activating, G protein-coupled receptor signaling pathway
Disease: The 5-hydroxytryptamine receptor 1A (5-HT1A) is known to be critically involved in major depression, anxiety, and suicide. Several rare single-nucleotide polymorphisms (SNPs) were described for 5-HT1A receptor gene. Between those, the SNP C(-1019)G localized in the repressor region of promoter is of particular interest because of its association with depression, suicidal behavior, and schizophrenia as well as sensitivity to the antidepressant drug treatment (PMID: 24935787).
Drugs: The antipsychotic aripiprazole is a potent, partial agonist at the human 5-HT1A receptor (PMID: 12063084). Buspirone acts as a partial agonist at the postsynaptic 5HT1A receptor and a full agonist at presynaptic 5HT1A receptors (PMID: 16272182). Vilazodone is a combined serotonin specific reuptake inhibitor (SSRI) and 5-HT1A receptor partial agonist for the treatment of affective disorders (PMID: 19499624). Vortioxetine, an antidepressant for the treatment of major depressive disorder (MDD), is a 5-HT3, 5-HT7 and 5-HT1D receptor antagonist, 5-HT1B receptor partial agonist, 5-HT1A receptor agonist and serotonin (5-HT) transporter (SERT) inhibitor (PMID: 25016186). Brexpiprazole is an oral atypical antipsychotic agent approved for the treatment of schizophrenia in the EU (in adult patients) and the USA, as well as in some other countries, including Japan. Like aripiprazole, it is a partial agonist at dopamine D2 and serotonin 5-HT1A receptors and an antagonist at serotonin 5-HT2A receptors (PMID: 30671869). At clinically relevant doses, flibanserin acts predominantly at 5-HT(1A) receptors as an agonist and secondarily at 5-HT(2A) receptors as an antagonist (PMID: 20840530). Cariprazine is a dopamine D3 and D2 receptor partial agonist, with a preference for the D3 receptor. Cariprazine is also a partial agonist at the serotonin 5-HT1A receptor and acts as an antagonist at 5-HT2B and 5-HT2A receptors (PMID: 27440212). Aripiprazole lauroxil is a long-acting intramuscular injection that works as a combination of partial agonist activity at D2 and 5-HT1A receptors combined with antagonist activity at 5-HT2A receptors (PMID: 34287335).
